matairesinol biosynthesis

Organism: Arabidopsis thaliana
Source: AraCyc PMN 17

Identifier: PWY-5466
Pathway class: Lignan Biosynthesis
References: PMID 14995053, 10800470, 16311631, 15377220, 12359517, 8910615, 9872995, 15949826, 2037574, 11278426

Summary:
Supporting evidence for this pathway in Arabidopsis thaliana col: Enzyme(s) that catalyzes one or more of the key reactions in this pathway were predicted in Arabidopsis thaliana col. Summary from MetaCyc: General Background Lignans are a group of dimeric and/or oligomeric plant natural compounds of phenylpropanoid origin. They represent a structurally highly diverse compound class that is characterized by a 8,8'-linkage found in the C6-C3 dimers of coniferyl alcohol or other cinnamoyl alcohols although other interunit linkages (e.g. 8-5', 8-O-4) may also occur. Lignans and lignins are biosynthesized in two major branches which descend from the phenylpropanoid pathway. During the conquest of land this pathway has been substantially advanced with consequences for derivative biosyntheses such as for lignins/lignans, hydrolyzable and condensed tannins and flavonoids. Lignans are widespread among the plant kingdom but have not been found in aquatic plants such as algae indicating their crucial contribution to adaptation and fitness of terrestrial plants [PMID 11423139]. The structural biopolymers lignins and lignans accomplish different tasks in plants, lignins are involved in structural support and lignans have been attributed to protection and defense as their primary physiological functions. Taken together lignins and lignans count for about 30% of carbon in vascular plants. Beside their recognized functions as defense compounds in plants some lignans have attracted the attention of scientists because of their application in medicine and human health. Lignans possess most effective health protective and curative properties and have been employed as antioxidants [PMID 14995053], anti-carcinogenic agents [PMID 10800470] [PMID 16311631] and phytoestrogens [PMID 15377220]. Lignans can be subdivided into several structural subfamilies. The matairesinol pathway is an excellent example for a pathway that not only contains several types of lignans but also gives rise to other lignan subfamilies. (+)-pinoresinol (a furofuran) is sequentially converted to (+)-lariciresinol (a benzylaryltetrahydrofuran), (-)-secoisolariciresinol (a dibenzylbutane) and (-)-matairesinol (a dibenzylbutyrolactone) which is an intermediate in the biosynthetic route towards podophyllotoxin (an aryltetrahydronaphthalene) (compare 6-methoxypodophyllotoxin biosynthesis). About This Pathway The pathway begins with the formation of coniferyl alcohol radical from coniferyl alcohol. Whether EC 1.11.1.7, or EC 1.10.3.2, function in the oxidation of monolignols to radicals has been under active evaluation for many years [PMID 13657039, 17812228, 9914531]. Both peroxidases and laccases were shown to catalyze the oxidation of coniferyl alcohol to a radical in vitro [PMID 16027971, 25626739]. The next step involves the stereo-specific coupling of two phenoxy radicals to form dimers. Most lignans are optically active as a result of specific regio- and stereo specificity in the coupling process. Interestingly, the proteins responsible for the linkages are not enzymes. These proteins, which were named 'dirigent proteins' (DP) serve only to bind and orientate the coniferyl alcohol-derived free radicals [PMID 10859176, 16023845, 8994027]. It could be demonstrated that dirigent proteins form a multigene family in plants [PMID 12359517], and their function is not limited to the formation of lignans but also includes other biosyntheses of various phenolics employing corresponding radicals. The next step in the pathway is catalyzed by two distinct enzyme classes of pinoresinol/lariciresinol reductases (PLR). These bifunctional enzymes are stereospecific and catalyze the enantioselective reduction of either (+)-pinoresinol and (+)-lariciresinol towards (-)-secoisolaricinol (as discovered in Forsythia) [PMID 8910615] or (-)-pinoresinol and (-)-lariciresinol, forming (+)-secoisolaricinol, as demonstrated in western red cedar [PMID 9872995]. Similar enantiospecific enzymes have also been found in different species of the same genus [PMID 15949826]. Another bifunctional enzyme, EC 1.1.1.331 (SDH) affords the formation of (-)-matairesinol [PMID 2037574] via a stable lactol intermediate [PMID 11278426].

Reactions in order:
1. 2 coniferyl alcohol + hydrogen peroxide => 2 coniferyl alcohol radical + 2 H2O (EC 1.11.1.7; RXN-17352)
   no enzyme is linked to this step in the database
2. 4 coniferyl alcohol + dioxygen => 4 coniferyl alcohol radical + 2 H2O (EC 1.10.3.2; RXN-17351)
   no enzyme is linked to this step in the database
3. 2 coniferyl alcohol radical => (+)-pinoresinol (EC 1.10.3.-; RXN-8677)
   no enzyme is linked to this step in the database
   follows step 1
4. H+ + (+)-pinoresinol + NADPH => (+)-lariciresinol + NADP+ (EC 1.23.1.1; RXN-8678)
   enzyme: (+)-pinoresinol reductase, encoded by AT4G13660, AT1G32100
5. (+)-lariciresinol + NADPH + H+ => (-)-secoisolariciresinol + NADP+ (EC 1.23.1.2; RXN-8679)
   enzyme: (+)-lariciresinol reductase, encoded by AT4G13660
6. (-)-secoisolariciresinol + NAD+ => H+ + (3R,4R)-3,4-bis(4-hydroxy-3-methoxybenzyl)tetrahydro-2-furanol + NADH (EC 1.1.1; RXN-8680)
   no enzyme is linked to this step in the database
7. (3R,4R)-3,4-bis(4-hydroxy-3-methoxybenzyl)tetrahydro-2-furanol + NAD+ => H+ + (-)-matairesinol + NADH (EC 1.1.1.-; RXN-8681)
   no enzyme is linked to this step in the database
8. 2 coniferyl alcohol radical => (-)-pinoresinol (RXN-17353)
   no enzyme is linked to this step in the database
   follows step 2, 1
9. (-)-pinoresinol + NADPH + H+ => (-)-lariciresinol + NADP+ (EC 1.23.1.3; RXN-8683)
   no enzyme is linked to this step in the database
10. (-)-lariciresinol + NADPH + H+ => (+)-secoisolariciresinol + NADP+ (EC 1.23.1.4; RXN-8684)
   no enzyme is linked to this step in the database

Genes (2): PRR2, PRR1
